MNXR167845: reaction in the MetaNetX namespace

Reaction: 2,3-ditetradecanoyl-sn-glycerol + H(+) + tetradecanoate = tritetradecanoylglycerol + H2O
Mass and charge balanced.

The same reaction in each source database:
- Rhea 40623: tritetradecanoylglycerol + H2O = 2,3-ditetradecanoyl-sn-glycerol + tetradecanoate + H(+)
